Reaction: ATP:amicoumacin A 2-phosphotransferase
KEGG reaction R12530

## Equation
ATP + Amicoumacin A <=> ADP + Amicoumacin A 2-phosphate

## Compounds
  ATP (C00002, C10H16N5O13P3)
  ADP (C00008, C10H15N5O10P2)
  Amicoumacin A (C22231, C20H29N3O7)
  Amicoumacin A 2-phosphate (C22232, C20H30N3O10P)

## Enzymes
  amicoumacin kinase (EC 2.7.1.230)

## Cross-references
  RHEA: 61591
